Paper: KaPPA-View4: a metabolic pathway database for representation and analysis of correlation networks of gene co-expression and metabolite co-accumulation and omics data. Nozomu Sakurai, et al. Nucleic Acids Res. 2011 Jan;39(Database issue):D677-D684. PMC3013809
Candidate Homo sapiens genes, from OCR of the figure and alias matching: ACTG1, ACTA2, ACTA1, ACOT8, TH, PROC, ACTG2, ACTC1, LITAF, SET, ACTB
